transcriptional activator MN1
KEGG ortholog K22543
Symbol: MN1

Diseases
  Meningioma (H01556)

Functional classification
  KEGG Orthology (KO) > Brite Hierarchies > Protein families: genetic information processing > Transcription factors
  Transcription factors > Eukaryotic type > Other transcription factors > Others

Genes in model organisms
  Homo sapiens (human): MN1
  Mus musculus (house mouse): Mn1
  Rattus norvegicus (rat): Mn1
  Danio rerio (zebrafish): mn1b, mn1a

References
  Lekanne Deprez RH et al. Cloning and characterization of MN1, a gene from chromosome 22q11, which is disrupted by a balanced translocation in a meningioma. Oncogene 10:1521-8 (1995) PMID:7731706
  Liu W et al. The Mn1 transcription factor acts upstream of Tbx22 and preferentially regulates posterior palate growth in mice. Development 135:3959-68 (2008) PMID:18948418
